D-sorbitol degradation I

Source: MetaCyc pathway diagram

Processes:
1. D-sorbitol + NAD+ <=> H+ + NADH + keto-D-fructose
   catalysed by: SdhA; sorbitol dehydrogenase; D-sorbitol dehydrogenase; L-iditol 2-dehydrogenase; D-sorbitol dehydrogenase / NAD-xylitol dehydrogenase; D-sorbitol dehydrogenase (inhibited by Zn2+, Mg2+, Ca2+); GutB
2. keto-D-fructose => β-D-fructofuranose
3. ATP + β-D-fructofuranose => H+ + ADP + F6P
   catalysed by: fructokinase II (inhibited by F6P, D-fructose, ADP); FruK; fructokinase-Ia (needs or is activated by K+) (inhibited by D-fructose); fructokinase I; Frk; hexokinase; fructokinase-II; ScrK; hexokinase [chloroplast stroma]; Mak; fructokinase / hexokinase; fructokinase-Ib (needs or is activated by K+) (inhibited by D-fructose); fructokinase I (inhibited by F6P, D-fructose); fructokinase (recombinant) (inhibited by F6P, D-fructose)

Identifier: PWY-4101
